Reactions and enzymes of one metabolic pathway
1. tRNACys + O-phospho-L-serine + ATP = O-phospho-L-seryl-[tRNACys] + diphosphate + AMP
   enzyme: O-phospho-L-serine-tRNA ligase (EC 6.1.1.27)
   note: natural substrates, nucleotide
   ids: MetaCyc RXN-10718
2. O-phospho-L-seryl-[tRNACys] + hydrogen sulfide = L-cysteinyl-[tRNACys] + phosphate
   enzyme: O-phospho-L-seryl-tRNA:Cys-tRNA synthase (EC 2.5.1.73)
   note: natural substrates, nucleotide
   ids: MetaCyc RXN-10719
3. L-cysteinyl-[tRNACys] + H2O = L-cysteine + tRNACys + H+
   enzyme: aminoacyl-tRNA hydrolase (EC 3.1.1.29) [Homo sapiens MRPL58, PTRH2, PTRH1, PTRHD1; Mus musculus Mrpl58, Ptrh2, Ptrh1, Ptrhd1; Saccharomyces cerevisiae S288C PTH2, PTH1; Escherichia coli K-12 arfB, pth; Arabidopsis thaliana At1g18440, At5g19830; Bacillus subtilis subsp. subtilis str. 168 pth]
   note: natural substrates, nucleotide
   ids: MetaCyc RXN-16637
Gene names in square brackets are Swiss-Prot proteins with that EC number.

Pathway: L-cysteine biosynthesis II (tRNA-dependent) (MetaCyc pathway; reactions matched in BKMS-react)